NFKB signalling cascade
Cancer metastasis as a non-healing wound. Matthew Deyell, et al. Br J Cancer. 2021 Apr 27;124(9):1491-1502. PMC8076293, F3

NF-κB is made up of both a canonical and non-canonical pathway, consisting of p50/RelA and p52/RelB, respectively. In the canonical pathway, TNFR superfamily members, as well as other transmembrane receptors, activate TAK1/TAB. TAK1/TAB then phosphorylates IKKβ, which in turn phosphorylates IκBα. IκBα acts to block the nuclear localisation domains of p50/RelA. However, when IκBα is phosphorylated by IKKβ, it dissociates from p50/RelA and is ubiquitinated and degraded. This frees p50/RelA to enter the nucleus where they can activate NF-κB1 responsive genes. In the non-canonical pathway, TNFR superfamily members deactivate the cIAP–TRAF2–TRAF3 complex. NIK is constantly being produced in the cell and is typically maintained in a steady state by degradation by cIAP. When cIAP is inactivated, NIK is allowed to accumulate in the cell. This causes it to phosphorylate IKKα, which in turn phosphorylates p100. This causes p100 to be processed into p52, which exposes the p52/RelB nuclear localisation domains. They can then enter the nucleus to activate NF-κB2 responsive genes. These pathways can also be activated by sensing other stimuli in the cell, such as dsRNA or dsDNA. These are sensed by the RIG-1 pathway or the cGAS-STING pathway, respectively.

Automatic matches of the figure's words to Homo sapiens gene names (unchecked): RELA, MAVS, TRAF2, TRAF3, CGAS, RELB, REL
Automatic matches of the figure's words to Mus musculus gene names (unchecked): Rela, Mavs, Tbk1, Traf2, Traf3, Cgas, Relb, Rel
